Organism: Homo sapiens
Source: HPA subcellular, additional location

Members (172):
- ABCA1, ACAP3, ADGRE5, ADI1, AGTRAP, AKR7A2, AKR7A3, AKR7L, ALKBH5, ANAPC10, ANKRD49, AOC3, AP5B1, APAF1, APC, ARFGAP3, ARL4D, ASCC3, ATAT1, ATP11A, ATR, BCL6, C8orf34, C8orf88, CA7, CAPN9, CCAR1, CCDC154, CCNB2, CCNI2, CD3E, CD44, CDC25A, CDH1, CHEK2, CLTA, COL17A1, COLGALT1, COPA, COPB2, COQ10A, CRACD, CSGALNACT1, CTTN, CUSTOS, CXXC4, DCBLD2, DCLRE1C, DELE1, DHRS11
- DPP7, DPY30, DTX3, EEF1G, EHF, EI24, ELANE, EMC8, ERI2, FAM107B, FAM174C, FAM178B, FAM219B, FCGR2A, FCGR2C, FUT11, GALK1, GDF11, GLB1, GNB1, GNB3, GNB4, GNPDA1, GNPDA2, GUK1, HDAC3, HLA-A, HLA-DQB1, HOXB6, HSD17B13, HYI, IL6ST, INHA, INPPL1, ISLR, ITFG2, JHY, KRBOX1, LAT, LAX1, LYSET, MANSC1, MAX, MDGA1, MED13L, MED8, NAB1, NCOA7, NEO1, NOTCH2
- NTAN1, NUDT18, NYAP1, OLFML2A, ORM1, ORM2, PAGE4, PAQR8, PCDH18, PDGFRB, PHF7, PINX1, PISD, PMEL, PNCK, PNPLA8, PNRC2, PPHLN1, PPP2R5C, PROCA1, PTHLH, PTPN21, PWP1, RAB20, RASGRP3, RETREG2, RFC2, RMDN2, RXRA, SART1, SCRN2, SEC11A, SEC11C, SEMA6D, SIPA1L2, SLC23A2, SMAP1, SMIM5, SMPDL3B, SOX7, TAF11, TAF7, TAS1R3, TBC1D5, TCP11L1, TIMP3, TM9SF3, TMEM104, TMEM17, TMEM181
- TOM1, TRIM22, TRRAP, TSPYL5, TSR3, UBAC1, UCHL3, ULBP3, WDR77, WDTC1, WSCD1, ZBTB5, ZC3H12B, ZC3HAV1, ZDHHC13, ZDHHC18, ZMYM5, ZNF148, ZNF527, ZNF532, ZNF629, ZNF90

Category: Golgi apparatus